A KEGG ortholog group

## Pathways
  Platinum drug resistance (map01524)
  Nucleotide excision repair (map03420)
  Fanconi anemia pathway (map03460)

## Diseases
  Disorders of nucleotide excision repair (H00403)
  Cerebro-oculo-facio-skeletal syndrome (H02570)

## Functional classification
  KEGG Orthology (KO) > Brite Hierarchies > Protein families: genetic information processing > DNA repair and recombination proteins
  DNA repair and recombination proteins > Eukaryotic type > SSBR (single strand breaks repair) > NER (nucleotide excision repair) > Other NER factors

Name of this ortholog: DNA excision repair protein ERCC-1
KEGG ortholog K10849
Symbol: ERCC1

## Genes in model organisms
  Homo sapiens (human): ERCC1
  Mus musculus (house mouse): Ercc1
  Drosophila melanogaster (fruit fly): Ercc1
  Caenorhabditis elegans (nematode): ercc-1
  Saccharomyces cerevisiae (budding yeast): RAD10
  Arabidopsis thaliana (thale cress): ERCC1
  Rattus norvegicus (rat): Ercc1
  Danio rerio (zebrafish): ercc1
  Schizosaccharomyces pombe (fission yeast): swi10
  Oryza sativa japonica (Japanese rice): 4349131

## References
  van Duin M et al. Molecular characterization of the human excision repair gene ERCC-1: cDNA cloning and amino acid homology with the yeast DNA repair gene RAD10. Cell 44:913-23 (1986) PMID:2420469
  Tomkinson AE et al. Yeast DNA repair and recombination proteins Rad1 and Rad10 constitute a single-stranded-DNA endonuclease. Nature 362:860-2 (1993) PMID:8479526
  Friboulet L et al. ERCC1 function in nuclear excision and interstrand crosslink repair pathways is mediated exclusively by the ERCC1-202 isoform. Cell Cycle 12:3298-306 (2013) doi:10.4161/cc.26309
